Text mining of the figure suggests these Homo sapiens genes: MT-CO2, DLAT, DLD, PDHA1, PDHA2, PDHB, PDHX

Caption: Strategy for multi-step integration and assembly of a large DNA fragment into E. coli chromosome. UH, UH1, and UH2 indicate the upstream homologous sequences, and DH indicates the downstream homologous sequence. P1 and P2 indicate the exogenous protospacer and PAMs from S. pyogenes.
Paper: Central metabolic pathway modification to improve L-tryptophan production in Escherichia coli. Lihong Du, et al. Bioengineered. 2019;10(1):59-70. PMC6527064, Figure 2
Pathway figure: Strategy for multi-step integration and assembly of a large DNA fragment into E
